L-fucose degradation in Streptococcus pneumoniae (strain Hungary19A-6)

Class: Carbohydrate degradation

Sub-pathway: L-lactaldehyde and glycerone phosphate from L-fucose
Step 1 of 3: L-fucose isomerase, gene fucI (SPH_2352), UniProt B1I9W8, EC 5.3.1.25
  L-fucose = L-fuculose [RHEA:17233]
  Cofactors: Mn(2+)
  Location: Cytoplasm
  Evidence for the pathway: by sequence model
